Complex: ITGA4-ITGB1-THBS1 complex
Species: Homo sapiens
Database: CORUM
Synonyms: integrin complex
Functions: cell adhesion
Purification: affinity chromatography technology
Reference: PMID 11980922

Subunits (3):
- ITGB1 (integrin subunit beta 1): Integrin beta-1
- ITGA4 (integrin subunit alpha 4): Integrin alpha-4
- THBS1 (thrombospondin 1): Thrombospondin-1
